Target: GNG3
Organism: Homo sapiens
Identifier: P63215
Protein name: Guanine nucleotide-binding protein G(I)/G(S)/G(O) subunit gamma-3

Regulation collected from pathway and interaction resources:
1. SMO (Protein smoothened) activates GNG3 [SIGNOR; PMID 16885213, 23074268]
2. FOXP3 (Forkhead box protein P3) regulates transcription of GNG3 [HTRIdb; PMID 20554955]
3. HIF1A (Hypoxia-inducible factor 1-alpha) regulates transcription of GNG3 [HTRIdb; PMID 19828020]
4. Binding partners, no direction known: GNB1 [HINT, HPRD, Lit-BM-17; PMID 11294873, 12782285, 16301321, 33961781, 8636150, 19168127]; GNB2 [HPRD, Lit-BM-17; PMID 8636150, 19168127, 19376773]; GNB3 [HINT, HPRD, Lit-BM-17; PMID 7822269, 8550614, 8636150, 19168127]; GNB4 [HINT, HPRD, Lit-BM-17; PMID 12782285, 33961781, 8636150]; GNB5 [HINT, HPRD, Lit-BM-17; PMID 12606627, 8636150]

Intercellular roles and location: intracellular, plasma membrane